Data on one enzyme class from the literature (BRENDA) (part 6 of 6)
Reaction: ATP + D-ribose 5-phosphate = AMP + 5-phospho-alpha-D-ribose 1-diphosphate

Crystal structure:
- hanging-drop vapour diffusion method; Bacillus subtilis, Homo sapiens [Li 2007]
- hanging-drop vapour-diffusion method. Orthorhombic system, with space group P2(1)2(1)2 and unit-cell parameters a = 213.2, b = 152.6, c = 149.3 A. The crystals diffract to a maximum resolution of 3.3 A; Saccharum officinarum [Napolitano 2005]
- hanging-drop vapour-diffusion technique; Methanocaldococcus jannaschii [Kadziola 2005]
- in combination with dynamic light scattering studies; Bacillus subtilis [Bentsen 1996]
- in complex with its substrate D-ribose 5-phosphate and with substrate analogs beta,gamma-methylene ATP and ADP, hanging drop vapor diffusion method, using 2 M ammonium sulfate, pH 4.0 or 30% (w/v) polyethylene glycol 600, pH 7.5; Thermoplasma volcanium [Cherney 2011]
- in the presence of Mg2+; Bacillus subtilis [Becker 2001]
- purified enzyme, hanging drop vapor diffusion technique by mixing of 0.001 ml of 10 mg/mL protein in 0.02 M Tris-HCl buffer, pH 7.5, containing 0.04% NaN3, with 0.001 ml of reservoir solution containing from 18% (NH4)2SO4, 0.02 M Tris-HCl buffer, pH 7.5, 0.02 mM MgCl2 and 0.02 mM ATP, screening and optimization to capillary counter-diffusion technique, largest crystals are obtained using a protein solution with a protein concentration of 14 mg/mL in 0.02 M Tris-HCl buffer, pH 7.5, containing 2 mM MgCl2, 2 mM ATP, and 0.04% NaN3, and a reservoir solution composed of 14% ammonium sulfate in 0.1 M Tris buffer, pH 8.5, containing 0.3 M NaCl, 2 mM MgCl2, and 0.04% NaN3, X-ray diffraction structure determination and analysis at 3.1 A resolution; Escherichia coli [Timofeev 2015]
- purified recombinant enzyme in complex with Cd2+, ATP or sulfate, hanging drop vapour diffusion method, 20°C, X-ray diffraction structure determination and analysis at 2.20 A resolution; Homo sapiens [Li 2007]
- sitting drop vapor diffusion; Bacillus subtilis [Eriksen 2000]
- structure of recombinant enzyme at 2.2 A resolution using crystals grown in microgravity from protein solution containing ATP, magnesium and sulfate ions. An ADP molecule is located in the active site of each subunit of the hexameric enzyme molecule and sulfate ions are located in both the active and allosteric sites. The catalytic loop adopts different conformations in three independent subunits; Thermus thermophilus [Timofeev 2017]
- to 0.98 A resolution, structural comparison with human enzyme; Mycolicibacterium smegmatis [Donini 2017]
- two dimensional TRNOESY spectrum; Salmonella enterica subsp. enterica serovar Typhimurium [Jarori 1995]
- vapour diffusion sitting or hanging drop method. The protein is co-crystallised in the presence of AMP and D-ribose 5-phosphate, but in the electron density map of the active site only AMP and a sulphate ion are observed. Sulphate ion, reminiscent of the ammonium sulfate precipitation step of the purification, seems to bind tightly and, therefore, presumably occupies and blocks the D-ribose 5-phosphate binding site. The structure is determined at 2.8 A resolution; Saccharolobus solfataricus [Andersen 2015]
- X-ray diffraction; Bacillus subtilis [Eriksen 2002]

Cloning:
- expressed in Aedes albopictus C6/36 cell line; Culex pipiens [Hong 2013]
- expressed in Escherichia coli; Methanocaldococcus jannaschii [Kadziola 2005]
- expressed in Escherichia coli BL21(AI) cells; Salmonella enterica [Koenigsknecht 2010]
- expressed in Escherichia coli BL21(DE3) cells; Bacillus amyloliquefaciens, Thermoplasma volcanium, Mycobacterium tuberculosis [Zakataeva 2012, Cherney 2011, Breda 2012]
- expressed in Escherichia coli BL21(DE3)pLysS cells; Mycobacterium tuberculosis [Lucarelli 2010]
- expressed in Escherichia coli C41 cells; Mycobacterium tuberculosis [Alderwick 2011]
- expression in Escherichia coli; Bacillus subtilis, Rattus norvegicus, Spinacia oleracea, Homo sapiens, [Bacillus] caldolyticus, Saccharolobus solfataricus, Thermus thermophilus [Arnvig 1990, Ishijima 1991, Krath 2001a, Bentsen 1996, Kaida 2005, Hove-Jensen 2004a, Andersen 2015, Esipov 2016]
- expression of isoenzyme 3 in Escherichia coli; Spinacia oleracea [Krath 2001b]
- expression of isoenzymes PRS1, PRS2, PRS3 and PRS4 in Escherichia coli; Spinacia oleracea [Krath 1999]
- expression of isoenzymes PRSI and PRSII in Escherichia coli; Homo sapiens, Rattus norvegicus [Nosal 1993, Ishijima 1997, Becker 2001, Tatibana 1995, Becker 1996]
- expression of the five PRS genes individually in an Escherichia coli PRPP-less strain shows that a single PRS gene product has no PRPP synthase activity. Certain pairwise combinations of subunits produce an active enzyme, yeast PRPP synthase requires at least three different subunits to be stable in vitro; Saccharomyces cerevisiae [Hove-Jensen 2004b]
- gene Pcal_1127, DNA and amino acid sequence determination and analysis, phylogenetic analysis, recombinant expression in Escherichia coli strain BL21-CodonPlus(DE3)-RIL; Pyrobaculum calidifontis [Bibi 2016]
- gene PRPS1, genomic structure, genotyping in European and Asian individuals; Homo sapiens [Kim 2007]
- gene PRS1 from a cDNA library, expression of the His-tagged enzyme in Escherichia coli strain BL21(DE3); Homo sapiens [Li 2007]
- genes AGR371C and AGL080C, overexpression of wild-type and mutant deregulated isozymes Agr371cp and Agl080cp, phylogenetic tree of the PRS proteins from Ashbya gossypii and Saccharomyces cerevisiae; Eremothecium gossypii [Jimenez 2008]
- overexpression of wild-type and mutant enzymes in Arabidopsis thaliana and Nicotiana tabacum, ectopic expression of heterologous PRS activity in the cytosol; Eremothecium gossypii [Koslowsky 2008]
- produced in an Escherichia coli strain lacking endogenous phosphoribosyl diphosphate synthase activity; Bacillus subtilis [Hove-Jensen 2005]

Purification:
- 4500fold purification; Homo sapiens [Becker 1975]
- acetone powder, acid and streptomycin precipitation, ammonium sulfate fractionation, heat treatment and agarose gel filtration, 3400fold purification, presence of substrates enhances stability during purification; Rattus norvegicus [Roth 1974]
- acetone powder, acid and streptomycin precipitation, heat treatment and agarose chromatography, 1500 to 3000fold purification; Rattus norvegicus [Roth 1978]
- ammonium sulfate and isoelectric precipitations, purified to near homogeneity; Salmonella enterica subsp. enterica serovar Typhimurium [Switzer 1974]
- ammonium sulfate and polyethylene glycol precipitation, affinity chromatography and anion exchange chromatography, purification of isoenzyme 3; Spinacia oleracea [Krath 2001b]
- ammonium sulfate fractionation; Salmonella enterica subsp. enterica serovar Typhimurium [Schubert 1975]
- ammonium sulfate fractionation, chromatography on DEAE-cellulose and ultrafiltration; Spinacia oleracea [Ashihara 1977]
- ammonium sulfate fractionation, chromatography on Sephacryl S300 HR and on Protein-Pak DEAE 40 HR and affinity chromatography; Hevea brasiliensis [Gallois 1997]
- ammonium sulfate precipitation, Q-Sepharose column chromatography, Superdex 200 gel filtration, and Mono Q column chromatography; Mycobacterium tuberculosis [Breda 2012]
- extraction, streptomycin-heat treatment, ammonium sulfate and acid precipitation, 450fold purification; Salmonella enterica subsp. enterica serovar Typhimurium [Switzer 1969]
- extraction, streptomycin-heat treatment, ammonium sulfate and acid precipitation, affinity chromatography; Salmonella enterica subsp. enterica serovar Typhimurium [Switzer 1978]
- gel filtration; Rattus norvegicus [Green 1973]
- His-Trap HP column chromatography and Superdex 200 gel filtration; Mycobacterium tuberculosis [Lucarelli 2010]
- HisTrap column chromatography and Sephadex G-25 gel filtration; Bacillus amyloliquefaciens [Zakataeva 2012]
- Ni2+ resin column chromatography; Salmonella enterica [Koenigsknecht 2010]
- Ni2+-NTA agarose column chromatography; Mycobacterium tuberculosis [Alderwick 2011]
- partial, 400fold purification; Homo sapiens [Fox 1972]
- polyethylene glycol and acid precipitation; Rattus norvegicus [Ishijima 1997]
- polyethylene glycol precipitation, hydroxyapatite fractionation, gel filtration on Toyopearl HW-65F, chromatography on DEAE-Toyopearl 650S and gel filtration; Rattus norvegicus [Kita 1989]
- polyethylene glycol, acid precipitation and chromatography on DEAE-5PW HPLC, purification of the two isoforms PRSI and PRSII; Rattus norvegicus [Ishijima 1991]
- recombinant; Bacillus subtilis [Hove-Jensen 2005]
- recombinant enzyme 4.6fold from Escherichia coli strain BL21-CodonPlus(DE3)-RIL by heat treatment at 80°C for 25 min, anion exchange chromatography, dialysis, and another step of anion exchange chromatography; Pyrobaculum calidifontis [Bibi 2016]
- recombinant His-tagged PRS1 from Escherichia coli strain BL21(DE3) by nickel affinity and anion exchange chromatography; Homo sapiens [Li 2007]
- streptomycin precipitation and ammonium sulfate fractionation for isoenzyme PRSI and polyethylene glycol, acid and ammonium sulfate precipitation for isoenzyme PRSII; Homo sapiens [Nosal 1993]
- streptomycin sulfate and ammonium sulfate precipitation, chromatography on Dyematrex Gel Blue B and DE52; Spinacia oleracea [Krath 2001a]
- streptomycin-heat treatment, ammonium sulfate fractionation, chromatography on DEAE-Sepharose and affinity chromatography; Bacillus subtilis [Arnvig 1990]
- to near homogeneity. Use of Mg2+, ATP and sulfhydryl compounds to stabilize the enzyme permit its isolation from erythrocytes; Homo sapiens [Switzer 1974]

Application:
- synthesis (the enzyme is useful in industrial production of the vitamin riboflavin using the fungus Ashbya gossypii); Eremothecium gossypii [Jimenez 2008]

Enzyme: EC 2.7.6.1: ribose-phosphate diphosphokinase.
Names used:
- 5-phospho-alpha D-ribosyl 1-diphosphate synthase; [Bacillus] caldolyticus [Hove-Jensen 2004a]
- 5-phosphoribosyl-1-alpha-diphosphate synthase; Saccharolobus solfataricus [Andersen 2015]
- AN6711.2; Aspergillus nidulans [Jiang 2017]
- ATP: D-ribose-5-phosphate pyrophosphotransferase; Bacillus subtilis, Homo sapiens [Li 2007]
- bsPRS; Bacillus subtilis [Li 2007]
- Pcal_1127; Pyrobaculum calidifontis [Bibi 2016]
- phosphoribosyl diphosphate synthase; Methanocaldococcus jannaschii [Kadziola 2005]
- phosphoribosyl pyrophosphate synthase 1 (PRS-1); Homo sapiens [de Brouwer 2007]
- phosphoribosyl pyrophosphate synthase enzyme; Homo sapiens [Kim 2007]
- phosphoribosyl pyrophosphate synthetase; Homo sapiens, Bacillus amyloliquefaciens, Thermoplasma volcanium, Aspergillus nidulans, Escherichia coli [Kim 2007, Zakataeva 2012, Cherney 2011, Zhong 2012, Timofeev 2015]
- phosphoribosyl-1-pyrophosphate synthetase; Mycobacterium tuberculosis [Alderwick 2011]
- phosphoribosylpyrophosphate synthase; Saccharum officinarum, Mycobacterium tuberculosis [Napolitano 2005, Breda 2012]
- phosphoribosylpyrophosphate synthetase; Homo sapiens, Salmonella enterica, Mycobacterium tuberculosis [Moran 2012, Koenigsknecht 2010, Lucarelli 2010]
- phosphoribosylpyrophosphate synthetase 1; Bacillus subtilis, Homo sapiens [Li 2007]
- phosphoribosylpyrophosphate synthetase subunit 1; Homo sapiens [Kaida 2005]
- PRibPP synthase; [Bacillus] caldolyticus [Hove-Jensen 2004a]
- PRPP synthase; Methanocaldococcus jannaschii, Saccharolobus solfataricus [Kadziola 2005, Andersen 2015]
- PRPP synthetase; Bacillus subtilis, Homo sapiens, Eremothecium gossypii, Mycobacterium tuberculosis, Thermoplasma volcanium, Salmonella enterica, Aspergillus nidulans [Li 2007, Jimenez 2008, Koslowsky 2008, Moran 2012, Alderwick 2011, Cherney 2011, Koenigsknecht 2010, Zhong 2012]
- PRPPase; Mycobacterium tuberculosis [Lucarelli 2010]
- PRPPS; Escherichia coli [Timofeev 2015]
- PRPPS1; Thermus thermophilus [Esipov 2016]
- PRPPS2; Thermus thermophilus [Esipov 2016]
- PRPS1; Culex pipiens [Hong 2013]
- Prps1a; Danio rerio [Pei 2016]
- Prps1b; Danio rerio [Pei 2016]
- PRS; Bacillus subtilis, Homo sapiens, Eremothecium gossypii, Bacillus amyloliquefaciens, Aspergillus nidulans, Mycobacterium tuberculosis [Li 2007, Jimenez 2008, Koslowsky 2008, Zakataeva 2012, Zhong 2012, Breda 2012]
- PRS-I; Homo sapiens [Moran 2012]
- PRS1; Homo sapiens [Kaida 2005, Li 2007]
- Prs4; Hevea brasiliensis [Yu 2017]
- PrsA; Mycobacterium tuberculosis, Salmonella enterica, Aspergillus nidulans, Mycolicibacterium smegmatis [Alderwick 2011, Koenigsknecht 2010, Jiang 2017, Donini 2017]
- PrsB; Aspergillus nidulans [Jiang 2017]
- PrsC; Aspergillus nidulans [Jiang 2017]
- ribose-5-phosphate pyrophosphokinase; Pyrobaculum calidifontis [Bibi 2016]
- ribose-phosphate pyrophosphokinase 1; Culex pipiens [Hong 2013]
- RPPK; Pyrobaculum calidifontis [Bibi 2016]
- SSO1045 (locus name); Saccharolobus solfataricus [Andersen 2015]
- TT_C1184; Thermus thermophilus [Esipov 2016]
- TT_C1274; Thermus thermophilus [Esipov 2016]

References:
[Switzer 1969] Switzer, R.L. Regulation and mechanism of phosphoribosylpyrophosphate synthetase. I. Purification and properties of the enzyme from Salmonella typhimurium (1969), J. Biol. Chem., 244, 2854-2863.
[Ashihara 1977] Ashihara, H. Characterization of phosphoribosylpyrophosphate synthetase from spinach leaves (1977), Z. Pflanzenphysiol., 83, 379-392.
[Switzer 1974] Switzer, R.L. Phosphoribosylpyrophosphate synthetase and related pyrophosphokinases (1974), The Enzymes,3rd Ed. (Boyer,P. D. ,ed. ), 10, 607-629.
[Switzer 1978] Switzer, R.L.; Gibson, K.J. Phosphoribosylpyrophosphate synthetase (ribose-5-phosphate pyrophosphokinase) from Salmonella typhimurium (1978), Methods Enzymol., 51, 3-11.
[Roth 1978] Roth, D.G.; White, C.; Deuel, T.F. Ribosephosphate pyrophosphokinase (rat liver) (1978), Methods Enzymol., 51, 12-17.
[Arnvig 1990] Arnvig, K.; Hove-Jensen, B.; Switzer, R.L. Purification and properties of phosphoribosyl-diphosphate synthetase from Bacillus subtilis (1990), Eur. J. Biochem., 192, 195-200.
[Schubert 1975] Schubert, K.R.; Switzer, R.L.; Shelton, E. Studies of the quaternary structure and the chemical properties of phosphoribosylpyrophosphate synthetase from Salmonella typhimurium (1975), J. Biol. Chem., 250, 7492-7500.
[Ishijima 1991] Ishijima, S.; Kita, K.; Ahmad, I.; Ishizuka, T.; Taira, M.; Tatibana, M. Expression of rat phosphoribosylpyrophosphate synthetase subunits I and II in Escherichia coli. Isolation and characterization of the recombinant isoforms (1991), J. Biol. Chem., 266, 15693-15697.
[Roth 1974] Roth, D.G.; Shelton, E.; Deuel, T.F. Purification and properties of phosphoribosyl pyrophosphate synthetase from rat liver (1974), J. Biol. Chem., 249, 291-296.
[Fox 1972] Fox, I.H.; Kelley, W.N. Human phosphoribosylpyrophosphate synthetase. Kinetic mechanism and end product inhibition (1972), J. Biol. Chem., 247, 2126-2131.
[Nosal 1993] Nosal, J.M.; Switzer, R.L.; Becker, M.A. Overexpression, purification, and characterization of recombinant human 5-phosphoribosyl-1-pyrophosphate synthetase isozymes I and II (1993), J. Biol. Chem., 268, 10168-10175.
[Becker 1975] Becker, M.A.; Kostel, P.J.; Meyer, L.J. Human phosphoribosylpyrophosphate synthetase. Comparison of purified normal and mutant enzymes (1975), J. Biol. Chem., 250, 6822-6830.
[Kita 1989] Kita, K.; Otsuki, T.; Ishizuka, T.; Tatibana, M. Rat liver phosphoribosyl pyrophosphate synthetase: existence of the purified enzyme as heterogeneous aggregates and identification of the catalytic subunit (1989), J. Biochem., 105, 736-741.
[Green 1973] Green, C.D.; Martin, D.W. Characterization of a feedback-resistant phosphoribosylpyrophosphate synthetase from cultured, mutagenized hepatoma cells that overproduce purines (1973), Proc. Natl. Acad. Sci. USA, 70, 3698-3702.
[Eriksen 2002] Eriksen, T.A.; Kadziola, A.; Larsen, S. Binding of cations in Bacillus subtilis phosphoribosyldiphosphate synthetase and their role in catalysis (2002), Protein Sci., 11, 271-279.
[Ishijima 1997] Ishijima, S.; Asai, T.; Kita, K.; Sonoda, T.; Tatibana, M. Partial reconstitution of mammalian phosphoribosylpyrophosphate synthetase in Escherichia coli cells. Coexpression of catalytic subunits with the 39-kDa associated protein leads to formation of soluble multimeric complexes of various compositions (1997), Biochim. Biophys. Acta, 1342, 28-36.
[Krath 2001a] Krath, B.N.; Hove-Jensen, B. Implications of secondary structure prediction and amino acid sequence comparison of class I and class II phosphoribosyl diphosphate synthases on catalysis, regulation, and quaternary structure (2001), Protein Sci., 10, 2317-2324.
[Becker 2001] Becker, M.A. Phosphoribosylpyrophosphate synthetase and the regulation of phosphoribosylpyrophosphate production in human cells (2001), Prog. Nucleic Acid Res. Mol. Biol., 69, 115-148.
[Tatibana 1995] Tatibana, M.; Kita, K.; Taira, M.; Ishijima, S.; Sonoda, T.; Ishizuka, T.; Iizasa, T.; Ahmad, I. Mammalian phosphoribosyl-pyrophosphate synthetase (1995), Adv. Enzyme Regul., 35, 229-249.
[Becker 1996] Becker, M.A.; Taylor, W.; Smith, P.R.; Ahmed, M. Overexpression of the normal phosphoribosylpyrophosphate synthetase 1 isoform underlies catalytic superactivity of human phosphoribosylpyrophosphate synthetase (1996), J. Biol. Chem., 271, 19894-19899.
[Eriksen 2000] Eriksen, T.A.; Kadziola, A.; Bentsen, A.K.; Harlow, K.W.; Larsen, S. Structural basis for the function of Bacillus subtilis phosphoribosyl-pyrophosphate synthetase (2000), Nat. Struct. Biol., 7, 303-308.
[Gallois 1997] Gallois, R.; Prevot, J.C.; Clement, A.; Jacob, J.L. Purification and characterization of phosphoribosylpyrophosphate synthetase from rubber tree latex (1997), Plant Physiol., 115, 847-852.
[Krath 1999] Krath, B.N.; Hove-Jensen, B. Organellar and cytosolic localization of four phosphoribosyl diphosphate synthase isozymes in spinach (1999), Plant Physiol., 119, 497-506.
[Krath 2001b] Krath, B.N.; Hove-Jensen, B. Class II recombinant phosphoribosyl diphosphate synthase from spinach. Phosphate independence and diphosphoryl donor specificity (2001), J. Biol. Chem., 276, 17851-17856.
[Jarori 1995] Jarori, G.K.; Murali, N.; Switzer, R.L.; Rao, B.D.N. Conformation of MgATP bound to 5-phospho-a-D-ribose 1-diphosphate synthetase by two-dimensional transferred nuclear Overhauser effect spectroscopy (1995), Eur. J. Biochem., 230, 517-524.
[Bentsen 1996] Bentsen, A.K.; Larsen, T.A.; Kadziola, A.; Larsen, S.; Harlow, K.W. Overexpression of Bacillus subtilis phosphoribosylpyrophosphate synthetase and crystallization and preliminary X-ray characterization of the free enzyme and its substrate-effector complexes (1996), Proteins, 24, 238-246.
[Napolitano 2005] Napolitano, H.B.; Sculaccio, S.A.; Thiemann, O.H.; Oliva, G. Preliminary crystallographic analysis of sugar cane phosphoribosylpyrophosphate synthase (2005), Acta Crystallogr. Sect. F, F61, 49-51.
[Kaida 2005] Kaida, A.; Ariumi, Y.; Baba, K.; Matsubae, M.; Takao, T.; Shimotohno, K. Identification of a novel p300-specific-associating protein, PRS1 (phosphoribosylpyrophosphate synthetase subunit 1) (2005), Biochem. J., 391, 239-247.
[Hove-Jensen 2004a] Hove-Jensen, B.; McGuire, J.N. Surface exposed amino acid differences between mesophilic and thermophilic phosphoribosyl diphosphate synthase (2004), Eur. J. Biochem., 271, 4526-4533.
[Hove-Jensen 2005] Hove-Jensen, B.; Bentsen, A.K.; Harlow, K.W. Catalytic residues Lys197 and Arg199 of Bacillus subtilis phosphoribosyl diphosphate synthase. Alanine-scanning mutagenesis of the flexible catalytic loop (2005), FEBS J., 272, 3631-3639.
[Hove-Jensen 2004b] Hove-Jensen, B. Heterooligomeric phosphoribosyl diphosphate synthase of Saccharomyces cerevisiae: combinatorial expression of the five PRS genes in Escherichia coli (2004), J. Biol. Chem., 279, 40345-40350.
[de Brouwer 2007] de Brouwer, A.P.; Williams, K.L.; Duley, J.A.; van Kuilenburg, A.B.; Nabuurs, S.B.; Egmont-Petersen, M.; Lugtenberg, D.; Zoetekouw, L.; Banning, M.J.; Roeffen, M.; Hamel, B.C.; Weaving, L.; Ouvrier, R.A.; Donald, J.A.; Wevers, R.A.; Christodoulou, J.; van Bokhoven, H. Arts syndrome is caused by loss-of-function mutations in PRPS1 (2007), Am. J. Hum. Genet., 81, 507-518.
[Kim 2007] Kim, H.J.; Sohn, K.M.; Shy, M.E.; Krajewski, K.M.; Hwang, M.; Park, J.H.; Jang, S.Y.; Won, H.H.; Choi, B.O.; Hong, S.H.; Kim, B.J.; Suh, Y.L.; Ki, C.S.; Lee, S.Y.; Kim, S.H.; Kim, J.W. Mutations in PRPS1, which encodes the phosphoribosyl pyrophosphate synthetase enzyme critical for nucleotide biosynthesis, cause hereditary peripheral neuropathy with hearing loss and optic neuropathy (cmtx5) (2007), Am. J. Hum. Genet., 81, 552-558.
[Li 2007] Li, S.; Lu, Y.; Peng, B.; Ding, J. Crystal structure of human phosphoribosylpyrophosphate synthetase 1 reveals a novel allosteric site (2007), Biochem. J., 401, 39-47.
[Jimenez 2008] Jimenez, A.; Santos, M.A.; Revuelta, J.L. Phosphoribosyl pyrophosphate synthetase activity affects growth and riboflavin production in Ashbya gossypii (2008), BMC Biotechnol., 8, 67.
[Koslowsky 2008] Koslowsky, S.; Riegler, H.; Bergmueller, E.; Zrenner, R. Higher biomass accumulation by increasing phosphoribosylpyrophosphate synthetase activity in Arabidopsis thaliana and Nicotiana tabacum (2008), Plant Biotechnol. J., 6, 281-294.
[Moran 2012] Moran, R.; Kuilenburg, A.B.; Duley, J.; Nabuurs, S.B.; Retno-Fitri, A.; Christodoulou, J.; Roelofsen, J.; Yntema, H.G.; Friedman, N.R.; van Bokhoven, H.; de Brouwer, A.P. Phosphoribosylpyrophosphate synthetase superactivity and recurrent infections is caused by a p.Val142Leu mutation in PRS-I (2012), Am. J. Med. Genet. A, 158A, 455-460.
[Zakataeva 2012] Zakataeva, N.P.; Romanenkov, D.V.; Skripnikova, V.S.; Vitushkina, M.V.; Livshits, V.A.; Kivero, A.D.; Novikova, A.E. Wild-type and feedback-resistant phosphoribosyl pyrophosphate synthetases from Bacillus amyloliquefaciens: purification, characterization, and application to increase purine nucleoside production (2012), Appl. Microbiol. Biotechnol., 93, 2023-2033.
[Alderwick 2011] Alderwick, L.J.; Lloyd, G.S.; Lloyd, A.J.; Lovering, A.L.; Eggeling, L.; Besra, G.S. Biochemical characterization of the Mycobacterium tuberculosis phosphoribosyl-1-pyrophosphate synthetase (2011), Glycobiology, 21, 410-425.
[Cherney 2011] Cherney, M.M.; Cherney, L.T.; Garen, C.R.; James, M.N. The structures of Thermoplasma volcanium phosphoribosyl pyrophosphate synthetase bound to ribose-5-phosphate and ATP analogs (2011), J. Mol. Biol., 413, 844-856.
[Koenigsknecht 2010] Koenigsknecht, M.; Fenlon, L.; Downs, D. Phosphoribosylpyrophosphate synthetase (PrsA) variants alter cellular pools of ribose 5-phosphate and influence thiamine synthesis in Salmonella enterica (2010), Microbiology, 156, 950-959.
[Zhong 2012] Zhong, G.; Wei, W.; Guan, Q.; Ma, Z.; Wei, H.; Xu, X.; Zhang, S.; Lu, L. Phosphoribosyl pyrophosphate synthetase, as a suppressor of the sepH mutation in Aspergillus nidulans, is required for the proper timing of septation (2012), Mol. Microbiol., 86, 894-907.
[Hong 2013] Hong, S.; Zhou, D.; Chen, C.; Wang, W.; Lv, Y.; Ye, Y.; Zou, P.; Yv, J.; Chang, X.; Yv, X.; Shi, L.; Ma, L.; Sun, Y.; Zhang, D.; Shen, B.; Zhu, C. Ribose-phosphate pyrophosphokinase 1 (PRPS1) associated with deltamethrin resistance in Culex pipiens pallens (2013), Parasitol. Res., 112, 847-854.
[Lucarelli 2010] Lucarelli, A.P.; Buroni, S.; Pasca, M.R.; Rizzi, M.; Cavagnino, A.; Valentini, G.; Riccardi, G.; Chiarelli, L.R. Mycobacterium tuberculosis phosphoribosylpyrophosphate synthetase: biochemical features of a crucial enzyme for mycobacterial cell wall biosynthesis (2010), PLoS ONE, 5, e15494.
[Breda 2012] Breda, A.; Martinelli, L.K.; Bizarro, C.V.; Rosado, L.A.; Borges, C.B.; Santos, D.S.; Basso, L.A. Wild-type phosphoribosylpyrophosphate synthase (PRS) from Mycobacterium tuberculosis: a bacterial class II PRS? (2012), PLoS ONE, 7, e39245.
[Kadziola 2005] Kadziola, A.; Jepsen, C.H.; Johansson, E.; McGuire, J.; Larsen, S.; Hove-Jensen, B. Novel class III phosphoribosyl diphosphate synthase: structure and properties of the tetrameric, phosphate-activated, non-allosterically inhibited enzyme from Methanocaldococcus jannaschii (2005), J. Mol. Biol., 354, 815-828.
[Andersen 2015] Andersen, R.W.; Leggio, L.L.; Hove-Jensen, B.; Kadziola, A. Structure of dimeric, recombinant Sulfolobus solfataricus phosphoribosyl diphosphate synthase: a bent dimer defining the adenine specificity of the substrate ATP (2015), Extremophiles, 19, 407-415.
[Timofeev 2015] Timofeev, V.; Abramchik, Y.; Zhukhlistova, N.; Kuranova, I. Crystallization and preliminary X-ray diffraction study of phosphoribosyl pyrophosphate synthetase from E. coli (2015), Crystallogr. Rep., 60, 685-688.
[Bibi 2016] Bibi, T.; Perveen, S.; Aziz, I.; Bashir, Q.; Rashid, N.; Imanaka, T.; Akhtar, M. Pcal_1127, a highly stable and efficient ribose-5-phosphate pyrophosphokinase from Pyrobaculum calidifontis (2016), Extremophiles, 20, 821-830.
[Timofeev 2017] Timofeev, V.I.; Sinitsyna, E.V.; Kostromina, M.A.; Muravieva, T.I.; Makarov, D.A.; Mikheeva, O.O.; Kuranova, I.P.; Esipov, R.S. Crystal structure of recombinant phosphoribosylpyrophosphate synthetase 2 from Thermus thermophilus HB27 complexed with ADP and sulfate ions (2017), Acta Crystallogr. Sect. F, 73, 369-375 .
[Yu 2017] Yu, H.; Zhang, Y.; Zhang, D.; Lu, Y.; He, H.; Zheng, F.; Wang, M. Identification of a ribose-phosphate pyrophosphokinase that can interact in vivo with the anaphase promoting complex/cyclosome (2017), Int. J. Mol. Sci., 18, 617 .
[Jiang 2017] Jiang, P.; Wei, W.F.; Zhong, G.W.; Zhou, X.G.; Qiao, W.R.; Fisher, R.; Lu, L. The function of the three phosphoribosyl pyrophosphate synthetase (Prs) genes in hyphal growth and conidiation in Aspergillus nidulans (2017), Microbiology, 163, 218-232 .
[Donini 2017] Donini, S.; Garavaglia, S.; Ferraris, D.M.; Miggiano, R.; Mori, S.; Shibayama, K.; Rizzi, M. Biochemical and structural investigations on phosphoribosylpyrophosphate synthetase from Mycobacterium smegmatis (2017), PLoS ONE, 12, e0175815 .
[Esipov 2016] Esipov, R.; Abramchik, Y.; Fateev, I.; Muravyova, T.; Artemova, K.; Konstantinova, I.; Kuranova, I.; Miroshnikov, A. Recombinant phosphoribosyl pyrophosphate synthetases from Thermus thermophilus HB27 Isolation and properties (2016), Russ. J. Bioorg. Chem., 42, 512-521 .
[Pei 2016] Pei, W.; Xu, L.; Varshney, G.K.; Carrington, B.; Bishop, K.; Jones, M.; Huang, S.C.; Idol, J.; Pretorius, P.R.; Beirl, A.; Schimmenti, L.A.; Kindt, K.S.; Sood, R.; Burgess, S.M. Additive reductions in zebrafish PRPS1 activity result in a spectrum of deficiencies modeling several human PRPS1-associated diseases (2016), Sci. Rep., 6, 29946 .